One subsystem of iECO103_1326, a genome-scale metabolic model of Escherichia coli O103:H2 str. 12009: 22 reactions and 31 genes.

reaction | equation | compartment | EC | gene rule | PMID
Enolase | D-Glycerate 2-phosphate <-> H2O + Phosphoenolpyruvate | cytosol | 4.2.1.11 | eno [ECO103_3322] | -
Pyruvate kinase | ADP + H+ + Phosphoenolpyruvate -> ATP + Pyruvate | cytosol | 2.7.1.40 | pykA [ECO103_2044] or pykF [ECO103_1819] | -
Pyruvate dehydrogenase | CoA + NAD+ + Pyruvate -> Acetyl-CoA + CO2 + NADH | cytosol | 1.8.1.4, 1.2.1.51, 1.2.4.1, 2.3.1.12 | aceE [ECO103_0114] and aceF [ECO103_0115] and lpd [ECO103_0116] | -
Phosphoenolpyruvate synthase | ATP + H2O + Pyruvate -> AMP + 2 H+ + Phosphoenolpyruvate + Phosphate | cytosol | 2.7.9.2 | pps [ECO103_1846] | -
Glucose-1-phosphatase | D-Glucose 1-phosphate + H2O -> D-Glucose + Phosphate | periplasm | 3.1.3.10 | agp [ECO103_1048] | -
Phosphoglycerate mutase | D-Glycerate 2-phosphate <-> 3-Phospho-D-glycerate | cytosol | 5.4.2.1, 5.4.2.11, 5.4.2.12 | gpmI [ECO103_4567] or ytjC [ECO103_5256] or gpmA [ECO103_0743] | -
Phosphoglycerate kinase | 3-Phospho-D-glycerate + ATP <-> 3-Phospho-D-glyceroyl phosphate + ADP | cytosol | 2.7.2.3 | pgk [ECO103_3501] | -
Glyceraldehyde-3-phosphate dehydrogenase | Glyceraldehyde 3-phosphate + NAD+ + Phosphate <-> 3-Phospho-D-glyceroyl phosphate + H+ + NADH | cytosol | 1.2.1.12, 1.2.1.59 | gapA [ECO103_1965] | -
Fructose 6-phosphate aldolase | D-Fructose 6-phosphate <-> Dihydroxyacetone + Glyceraldehyde 3-phosphate | cytosol | 4.1.2 | fsaA [ECO103_0869] or fsaB [ECO103_4703] | -
Fructose-bisphosphate aldolase | D-Fructose 1,6-bisphosphate <-> Dihydroxyacetone phosphate + Glyceraldehyde 3-phosphate | cytosol | 4.1.2.13 | fbaB [ECO103_2573] or fbaA [ECO103_3500] | -
Triose-phosphate isomerase | Dihydroxyacetone phosphate <-> Glyceraldehyde 3-phosphate | cytosol | 5.3.1.1 | tpiA [ECO103_4609] | -
Fructose-bisphosphatase | D-Fructose 1,6-bisphosphate + H2O -> D-Fructose 6-phosphate + Phosphate | cytosol | 3.1.3.11 | glpX [ECO103_4603] or fbp [ECO103_5028] or yggF [ECO103_3510] | -
Phosphofructokinase | ATP + D-Fructose 6-phosphate -> ADP + D-Fructose 1,6-bisphosphate + H+ | cytosol | 2.7.1.11 | pfkA [ECO103_4612] or pfkB [ECO103_1915] | -
Glucose-6-phosphate isomerase | D-Glucose 6-phosphate <-> D-Fructose 6-phosphate | cytosol | 5.3.1.9 | pgi [ECO103_4773] | -
Glucose-6-phosphate phosphatase | D-Glucose 6-phosphate + H2O -> D-Glucose + Phosphate | cytosol | 3.1.3.9, 3.1.3.58 | ybiV [ECO103_0866] | -
Hexokinase (D-glucose:ATP) | ATP + D-Glucose -> ADP + D-Glucose 6-phosphate + H+ | cytosol | 2.7.1.1, 2.7.1.2 | glk [ECO103_2913] | -
1,4-alpha-glucan branching enzyme (glycogen -> bglycogen) | Glycogen -> Branching glycogen | cytosol | 2.4.1.18 | glgB [ECO103_4153] | -
Glycogen phosphorylase | Branching glycogen + Phosphate -> D-Glucose 1-phosphate | cytosol | 2.4.1.1 | malP [ECO103_4135] | -
Glucose-1-phosphate adenylyltransferase | ATP + D-Glucose 1-phosphate + H+ -> ADPglucose + Diphosphate | cytosol | 2.7.7.27 | glgC [ECO103_4151] | -
Glycogen synthase (ADPGlc) | ADPglucose -> ADP + Glycogen + H+ | cytosol | 2.4.1.21 | glgA [ECO103_4150] | -
Glycogen phosphorylase | Glycogen + Phosphate -> D-Glucose 1-phosphate | cytosol | - | malP [ECO103_4135] | -
Glycogen debranching enzyme (bglycogen -> glycogen) | Branching glycogen -> Glycogen | cytosol | 2.4.1.18 | glgX [ECO103_4152] | -

Subsystem: Glycolysis/Gluconeogenesis